A biochemical reaction

Equation:
Benzyl alcohol + NAD+ <=> Benzaldehyde + NADH + H+

Compounds:
  NAD+ (C00003, C21H28N7O14P2)
  NADH (C00004, C21H29N7O14P2)
  H+ (C00080, H)
  Benzaldehyde (C00261, C7H6O)
  Benzyl alcohol (C00556, C7H8O)

Substrate-product pairs:
  NAD+ / NADH (RC00001)
  Benzaldehyde / Benzyl alcohol (RC00116)

Pathways:
  Toluene degradation (map00623)
  Metabolic pathways (map01100)
  Microbial metabolism in diverse environments (map01120)
  Degradation of aromatic compounds (map01220)

Modules:
  Toluene degradation, toluene => benzoate (M00538)

Name of this reaction: benzyl alcohol:NAD+ oxidoreductase
KEGG reaction R01763

Enzymes:
  aryl-alcohol dehydrogenase (EC 1.1.1.90)

Orthologs:
  aryl-alcohol dehydrogenase (K00055)

Cross-references:
  RHEA: 64699
